Organism: Homo sapiens
Source: CORUM
Cell line: in vitro
Purification: pull down
Reference: PMID 12202488

Subunits (3):
- CHRNA4 (cholinergic receptor nicotinic alpha 4 subunit): Neuronal acetylcholine receptor subunit alpha-4
- CHRNB2 (cholinergic receptor nicotinic beta 2 subunit): Neuronal acetylcholine receptor subunit beta-2
- VSNL1 (visinin like 1): Visinin-like protein 1

Complex: VILIP-1-AChR-alpha-4-AChR-beta-2 complex
The results suggest a rule for VILIP-1 as an AChR-associated protein that modulates the surface expression levels and functional properties of alpha 4beta 2 AChRs in response to changes in the intracellular levels of calcium.
Functions: calcium ion binding; chemical synaptic transmission; response to calcium ion; regulation of acetylcholine-gated cation channel activity
